Pathway figure: Chronic colon colitis model
Paper: Activation of Nrf2-antioxidant signaling attenuates NF-κB-inflammatory response and elicits apoptosis. Wenge Li, et al. Biochem Pharmacol. ;76(11):1485-1489. PMC2610259, Figure 1
Automatic matches of the figure's words to Homo sapiens gene names (unchecked): SFN, KEAP1, MAF, NQO1

Caption: Chronic colon colitis model. AOM/DSS treatments induce colon colitis via activating NFκB-mediated pro-inflammatory pathway. Prolonged colon colitis promotes neoplastic transformation. Pretreatment with chemopreventive compounds such as PEITC, SFN, DBM and CUR alone or in combine can considerably ameliorate colon carcinogenesis either by the induction of Nrf2-mediated antioxidant response to attenuate oxidative stress or by suppressing NFκB-mediated inflammatory response.
